Organisms with evidence: Ophiorrhiza japonica, Ophiorrhiza pumila, Nothapodytes nimmoniana, Camptotheca acuminata, Camptotheca
Source: PlantCyc 17.0

Reaction steps:
1. 3-α(S)-strictosidine + H2O => strictosamide + CO2
   no enzyme is linked to this step in the database
2. strictosamide + dioxygen => strictosamide ketolactam
   no enzyme is linked to this step in the database
3. strictosamide ketolactam + dioxygen + a reduced [NADPH-hemoprotein reductase] => pumiloside + H2O + an oxidized [NADPH-hemoprotein reductase] (EC 1.14.14)
   no enzyme is linked to this step in the database
4. pumiloside => deoxypumiloside
   no enzyme is linked to this step in the database
5. deoxypumiloside => camptothecin + D-glucopyranose
   no enzyme is linked to this step in the database

Pathway name: camptothecin biosynthesis

Identifier: PWY-6326
Pathway class: Quinoline Alkaloid Biosynthesis
Expected taxonomic range: cellular organisms
References: PMID 19709698

Summary:
camptothecin (CPT) is a monoterpene indole alkaloid, that was isolated from the chinese happy tree, Camptotheca acuminata. This compound has drawn considerable interest among drug researchers as it was shown to posses anti-tumor activity. The exact mechanism of anti-cancerous activity has been pinpointed to the camptothecin being an inhibitor of the Topoisomerase 1. camptothecin inhibits religation of DNA strands that are nicked, by reversibly binding to the cleavable complex. This prevents the DNA polymerase and creates a double strand break. Subsequent downstream events are fatal to the cell. camptothecin is derived biosynthetically from L-tryptophan and secologanine, by the formation of the precursor strictosidine. For camptothecin biosynthesis the key precursor from strictosidine is the formation of strictosamide. Though it is not clear whether, this reaction is catalyzed enzymatically or spontaneously [PMID 19709698].
